Beta-3-hydroxybutyryl-ACPs (cpd22445) in ModelSEED biochemistry

formula C15H28N2O9PRS, charge -2; SMILES *[NH2+][C@@H](COP(=O)([O-])OCC(C)(C)[C@@H](O)C(=O)NCCC(=O)NCCSC(=O)C[C@@H](C)O)C(*)=O

Synonyms: O-(S-3R-hydroxybutanoylpantetheine-4'-phosphoryl)-L-serine residue; O-(S-3R-hydroxybutanoylpantetheine-4'-phosphoryl)-L-serine(1-) residue; O-(S-3R-hydroxybutyrylpantetheine-4'-phosphoryl)-L-serine(1-) residue; a (3R)-3-hydroxybutanoyl-[acp]; a (R)-3-hydroxybutanoyl-[acyl-carrier-protein]; a beta-3-hydroxybutyryl-[acp]; a beta-3-hydroxybutyryl-[acyl-carrier-protein]; an (R)-3-hydroxybutanoyl-[acp]

MetaCyc Beta-3-hydroxybutyryl-ACPs; ChEBI 78451

Formed in:
- NADPH + H+ + Acetoacetyl-ACP <=> NADP + Beta-3-hydroxybutyryl-ACPs (rxn25637, EC 1.1.1.100)
Consumed in:
- Beta-3-hydroxybutyryl-ACPs <=> H2O + Crotonyl-ACPs (rxn18935, EC 4.2.1.58)
- S-Adenosyl-L-methionine + Beta-3-hydroxybutyryl-ACPs <=> H+ + 5-Methylthioadenosine + ACP + AI-1 (Vibrio harveyi) (rxn20814, EC 2.3.1.184)